IMP biosynthesis via de novo pathway in Rhodopseudomonas palustris (strain BisB18)

Class: Purine metabolism

Sub-pathway: 5-amino-1-(5-phospho-D-ribosyl)imidazole from N(2)-formyl-N(1)-(5-phospho-D-ribosyl)glycinamide
Step 1 of 2: Phosphoribosylformylglycinamidine synthase subunit PurL, gene purL (RPC_1591), UniProt Q218N3, EC 6.3.5.3
  N(2)-formyl-N(1)-(5-phospho-beta-D-ribosyl)glycinamide + L-glutamine + ATP + H2O = 2-formamido-N(1)-(5-O-phospho-beta-D-ribosyl)acetamidine + L-glutamate + ADP + phosphate + H(+) [RHEA:17129]
  Location: Cytoplasm
  Function: Part of the phosphoribosylformylglycinamidine synthase complex involved in the purines biosynthetic pathway. Catalyzes the ATP-dependent conversion of formylglycinamide ribonucleotide (FGAR) and glutamine to yield formylglycinamidine ribonucleotide (FGAM) and glutamate. The FGAM synthase complex is composed of three subunits. PurQ produces an ammonia molecule by converting glutamine to glutamate. PurL transfers the ammonia molecule to FGAR to form FGAM in an ATP-dependent manner. PurS interacts with PurQ and PurL and is thought to assist in the transfer of the ammonia molecule from PurQ to PurL.
  Evidence for the pathway: by sequence model
Step 1 of 2: Phosphoribosylformylglycinamidine synthase subunit PurQ, gene purQ (RPC_1587), UniProt Q218N7, EC 6.3.5.3, 3.5.1.2
  N(2)-formyl-N(1)-(5-phospho-beta-D-ribosyl)glycinamide + L-glutamine + ATP + H2O = 2-formamido-N(1)-(5-O-phospho-beta-D-ribosyl)acetamidine + L-glutamate + ADP + phosphate + H(+) [RHEA:17129]
  L-glutamine + H2O = L-glutamate + NH4(+) [RHEA:15889]
  Location: Cytoplasm
  Evidence for the pathway: by sequence model
Step 2 of 2: Phosphoribosylformylglycinamidine cyclo-ligase, gene purM (RPC_2326), UniProt Q215Q6, EC 6.3.3.1
  2-formamido-N(1)-(5-O-phospho-beta-D-ribosyl)acetamidine + ATP = 5-amino-1-(5-phospho-beta-D-ribosyl)imidazole + ADP + phosphate + H(+) [RHEA:23032]
  Location: Cytoplasm
  Evidence for the pathway: by sequence model
